HSPA9
Organism: Homo sapiens
Identifier: P38646
Protein name: Stress-70 protein, mitochondrial

Regulation collected from pathway and interaction resources:
- CHUK (Inhibitor of nuclear factor kappa-B kinase subunit alpha) acts on HSPA9 [PhosphoPoint, SPIKE; PMID 14743216, 17145710]
- IKBKB (Inhibitor of nuclear factor kappa-B kinase subunit beta) acts on HSPA9 [PhosphoPoint, SPIKE; PMID 14743216, 17145710]
- IKBKE (Inhibitor of nuclear factor kappa-B kinase subunit epsilon) acts on HSPA9 [PhosphoPoint, SPIKE; PMID 14743216, 17145710]
- MAP3K1 (Mitogen-activated protein kinase kinase kinase 1) acts on HSPA9 [PhosphoPoint, SPIKE; PMID 14743216, 17145710]
- MAP3K14 (Mitogen-activated protein kinase kinase kinase 14) acts on HSPA9 [PhosphoPoint, SPIKE; PMID 14743216, 17145710]
- MAP3K3 (Mitogen-activated protein kinase kinase kinase 3) acts on HSPA9 [PhosphoPoint, SPIKE; PMID 14743216, 17145710]
- MAP3K7 (Mitogen-activated protein kinase kinase kinase 7) acts on HSPA9 [PhosphoPoint, SPIKE; PMID 14743216, 17145710]
- RIPK1 (Receptor-interacting serine/threonine-protein kinase 1) acts on HSPA9 [PhosphoPoint, SPIKE; PMID 14743216, 17145710]
- RIPK3 (Receptor-interacting serine/threonine-protein kinase 3) acts on HSPA9 [PhosphoPoint, SPIKE; PMID 14743216, 17145710]
- TBK1 (Serine/threonine-protein kinase TBK1) acts on HSPA9 [PhosphoPoint, SPIKE; PMID 14743216, 17145710]
- ATM (Serine-protein kinase ATM) acts on HSPA9 [SPIKE; PMID 17525332]
- ATR (Serine/threonine-protein kinase ATR) acts on HSPA9 [SPIKE; PMID 17478428]
- MAP3K8 (Mitogen-activated protein kinase kinase kinase 8) acts on HSPA9 [PhosphoPoint, SPIKE; PMID 17145710]
- TTK (Dual specificity protein kinase TTK) activates HSPA9 [HPRD, PhosphoSite, REACH, SIGNOR, iPTMnet, phosphoELM; PMID 17573779]
- MYC (Myc proto-oncogene protein) induces transcription of HSPA9 [ENCODE-proximal, RegNetwork, TFactS, TRED, DoRothEA confidence A; PMID 11983916]
- PPARG (Peroxisome proliferator-activated receptor gamma) induces transcription of HSPA9 [GOA; PMID 29182484]
- hsa-miR-34a* targets the mRNA of HSPA9 [miRTarBase; PMID 32928232]
- Phosphorylation at Thr62 by TTK [HPRD, PhosphoSite, REACH, SIGNOR, phosphoELM; PMID 17573779]
- Phosphorylation at Ser65 by TTK [PhosphoSite, REACH, SIGNOR, phosphoELM; PMID 17573779]
- Binding partners, no direction known: CFTR [HINT, SPIKE; PMID 17110338, 26618866, 29924966, 17145710]; DNLZ [BioGRID, HINT; PMID 22162012, 33961781]; EGFR [HINT, IntAct, Lit-BM-17, SPIKE; PMID 15657067, 20029029, 31980649, 24189400, 17145710]; FGF1 [HPRD, Lit-BM-17, SPIKE; PMID 10510314, 16189514]; HSCB [HINT, IntAct; PMID 24606901, 28380382]; HSP90B1 [HPRD, SPIKE; PMID 12470827, 16189514]; TP53 [HINT, HPRD, IntAct, Lit-BM-17, SPIKE; PMID 11900485, 17184779, 20153329, 22340593, 22726440, 23443559, 25144556, 16713569]; YWHAG [DOMINO, HPRD, SPIKE; PMID 15324660]

Intercellular roles and location: intracellular
NetPath pathways: Fibroblast growth factor-1 (FGF1)